Regulator: EBP (EBP cholestenol delta-isomerase)
Species: Homo sapiens
Database: CollecTRI2
Regulator class: other regulator or complex
Content: signed links from curated resources and from text mining of abstracts (ExTRI2); counts in brackets are statements of an increase or a decrease

Targets with no sign in the literature, given a positive sign by the database's default rules (1):
- GYPA (glycophorin A (MNS blood group)): NTNU Curated; PMID 9747880
